Reaction: gibberellin A28 (MNXM11671) + 2-oxoglutarate (MNXM1368744) + O2 (MNXM735438) = (2betaOH)-gibberellin28 (MNXM13542) + CO2 (MNXM13) + 3 H(+) (MNXM1) + succinate (MNXM25)
Mass and charge balanced.

The same reaction in each source database:
- MetaCyc: gibberellin A28 + 2-oxoglutarate + dioxygen => (2betaOH)-gibberellin28 + succinate + CO2
- ModelSEED: O2 + 2-Oxoglutarate + GA28 = CO2 + Succinate + (2betaOH)-GA28

Names: RXN-6547.c
EC numbers: 1.14.11; 1.14.11.-
Source identifiers: MetaCyc RXN-6547, ModelSEED rxn24174
MetaNetX MNXR121862
